3-oxocholest-4-en-26-oate (cpd23997) in ModelSEED biochemistry

formula C27H41O3, charge -1, mass 412.0; SMILES C[C@H](CCC[C@H](C)C(=O)[O-])[C@H]1CC[C@H]2[C@@H]3CC=C4CC(=O)CC[C@]4(C)[C@H]3CC[C@]12C; InChIKey GODJMHBXPZFJCV-KMPPVSSLSA-M

Synonyms: (25S),26-3-keto-4-cholestenoate; (25S)-3-ketocholest-4-en-26-oate; (25S)-3-oxo-4-cholesten-26-oate; (25S)-3-oxocholest-4-en-26-oate; (25S)-3-oxocholest-4-en-26-oic acid; 3-oxocholest-4-en-26-oic acid; Delta(4)-DA; Delta(4)-dafachronate

MetaCyc CPD-13689; ChEBI 71541

Formed in:
- H2O + NAD + 3-oxocholest-4-en-26-al => NADH + 2 H+ + 3-oxocholest-4-en-26-oate (rxn23198, EC 1.2.1.-)
- O2 + H+ + 3-oxocholest-4-en-26-al + 2 Reduced-ferredoxins <=> H2O + 3-oxocholest-4-en-26-oate + 2 Oxidized-ferredoxins (rxn44815)
- 3 O2 + 5 H+ + Cholestenone + 6 Reduced-ferredoxins <=> 4 H2O + 3-oxocholest-4-en-26-oate + 6 Oxidized-ferredoxins (rxn46451)
- 3 O2 + 5 H+ + Cholestenone + 6 reduced [2Fe-2S]-[ferredoxin] <=> 4 H2O + 3-oxocholest-4-en-26-oate + 6 oxidized [2Fe-2S]-[ferredoxin] (rxn53173)
- O2 + H+ + 3-oxocholest-4-en-26-al + 2 reduced [2Fe-2S]-[ferredoxin] <=> H2O + 3-oxocholest-4-en-26-oate + 2 oxidized [2Fe-2S]-[ferredoxin] (rxn53175)
- 3 O2 + Cholestenone + 3 reduced [NADPH--hemoprotein reductase] <=> 4 H2O + 4 H+ + 3-oxocholest-4-en-26-oate + 3 oxidized [NADPH--hemoprotein reductase] (rxn56127)
Consumed in:
- ATP + CoA + 3-oxocholest-4-en-26-oate <=> PPi + AMP + 3-oxocholest-4-en-26-oyl-CoA (rxn23118, EC 6.2.1.3, 6.2.1.42)
- ATP + CoA + 3-oxocholest-4-en-26-oate <=> PPi + AMP + (25S)-3-oxocholest-4-en-26-oyl-CoA (rxn49879)